Organism: Vibrio salmonicida LFI1238
Source: RegPrecise 3
Regulator type: RNA regulatory element
Size: 4 genes in 1 operons
Method: comparative genomics reconstruction; positions are relative to the first gene's start codon

Regulated operons:
- leuA-leuB-leuC-leuD. Element: ATGAAAACAGCATCT... at -174 (score 40.3). Genes: leuA (VSAL_I0377): 2-isopropylmalate synthase (EC 2.3.3.13); leuB (VSAL_I0376): 3-isopropylmalate dehydrogenase (EC 1.1.1.85); leuC (VSAL_I0375): 3-isopropylmalate dehydratase large subunit (EC 4.2.1.33); leuD (VSAL_I0374): 3-isopropylmalate dehydratase small subunit (EC 4.2.1.33).

Regulon: Leu_leader regulon
Biological process: Branched-chain amino acid biosynthesis
Regulator family: RF00512
Regulog: Leu_leader - Vibrionales
